Pathway: L-threonine biosynthesis
Organism: Methylobacterium sp. (strain 4-46)

Class: Amino-acid biosynthesis

Sub-pathway: L-threonine from L-aspartate
Step 4 of 5: Homoserine kinase, gene thrB (M446_6026), UniProt B0UKH0, EC 2.7.1.39
  L-homoserine + ATP = O-phospho-L-homoserine + ADP + H(+) [RHEA:13985]
  Evidence for the pathway: by sequence model
